Pathway figure: Notch Pathway: Interaction of Notch with Jagged on the neighboring cell, leads to the release of NICD that translocate into the nucleus and binds to CSL thereby aiding in transcription of Hes family of repressor proteins
Paper: Neurogenic Traditional Chinese Medicine as a Promising Strategy for the Treatment of Alzheimer’s Disease. Sravan Gopalkrishnashetty Sreenivasmurthy, et al. Int J Mol Sci. 2017 Feb;18(2):272. PMC5343808, Figure 3
Text mining of the figure suggests these Homo sapiens genes: HES4, HES5, NOTCH4, NOTCH2, HES3, NOTCH3, HES1, HES6, HES7, NOTCH1, HES2

Caption: Notch Pathway: Interaction of Notch with Jagged on the neighboring cell, leads to the release of NICD that translocate into the nucleus and binds to CSL thereby aiding in transcription of Hes family of repressor proteins. Hes functions by blocking the transcription of pro neural genes. Green arrow: activation. Red cross: inhibition of transcription. Abbreviation: NICD: notch intracellular domain; CSL: CBF1, Suppressor of Hairless, Lag-1.
